Reaction: acetyl-CoA:phosphinothricin N-acetyltransferase
KEGG reaction R08938

## Equation
Acetyl-CoA + L-Phosphinothricin <=> CoA + N-Acetylphosphinothricin

## Compounds
- CoA (C00010, C21H36N7O16P3S)
- Acetyl-CoA (C00024, C23H38N7O17P3S)
- L-Phosphinothricin (C04650, C5H12NO4P)
- N-Acetylphosphinothricin (C17952, C7H14NO5P)

## Substrate-product pairs
- L-Phosphinothricin / N-Acetylphosphinothricin (RC00064)

## Pathways
- Phosphonate and phosphinate metabolism (map00440)
- Biosynthesis of secondary metabolites (map01110)

## Enzymes
- phosphinothricin acetyltransferase (EC 2.3.1.183)

## Orthologs
- phosphinothricin acetyltransferase (pat, bar, K03823)

## Cross-references
- RHEA: 12600
